HSF2BP: pathway-derived functional interactions
Reactome functional interaction network. Organism: Homo sapiens.

HSF2BP is acted on by [expression control] E2F1, MYC.